Peptidoglycan biosynthesis in Acinetobacter baumannii ATCC 17978
Subsystem of iACB23LX: Novel high-quality model of A. baumannii ATCC 17978 (BioModels MODEL2309120001), a genome-scale metabolic model of Acinetobacter baumannii ATCC 17978. It holds 11 reactions and 13 genes.

1. D-alanine-D-alanine ligase (reversible), EC 6.3.2.4
   2 D-Alanine + ATP ⇌ ADP + D-Alanyl-D-alanine + H+ + Phosphate  (cytosol)
   Genes: YP_001086325.1

2. UDP-N-acetylmuramoyl-L-alanyl-D-glutamyl-meso-2,6-diaminopimeloyl-D-alanyl-D-alanine synthetase, EC 6.3.2.10
   D-Alanyl-D-alanine + ATP + UDP-N-acetylmuramoyl-L-alanyl-D-gamma-glutamyl-meso-2,6-diaminopimelate → ADP + H+ + Phosphate + UDP-N-acetylmuramoyl-L-alanyl-D-glutamyl-meso-2,6-diaminopimeloyl-D-alanyl-D-alanine  (cytosol)
   Genes: YP_001086197.1

3. Phospho-N-acetylmuramoyl-pentapeptide-transferase (meso-2,6-diaminopimelate), EC 2.7.8.13
   Undecaprenyl phosphate + UDP-N-acetylmuramoyl-L-alanyl-D-glutamyl-meso-2,6-diaminopimeloyl-D-alanyl-D-alanine → Undecaprenyl-diphospho-N-acetylmuramoyl-L-alanyl-D-glutamyl-meso-2,6-diaminopimeloyl-D-alanyl-D-alanine + UMP + H+  (cytosol)
   Genes: YP_001086196.1

4. UDP-N-acetylglucosamine-N-acetylmuramyl-(pentapeptide)pyrophosphoryl-undecaprenol N-acetylglucosamine transferase, EC 2.4.1.227
   UDP-N-acetyl-D-glucosamine + Undecaprenyl-diphospho-N-acetylmuramoyl-L-alanyl-D-glutamyl-meso-2,6-diaminopimeloyl-D-alanyl-D-alanine → H+ + Undecaprenyl-diphospho-N-acetylmuramoyl-(N-acetylglucosamine)-L-ala-D-glu-meso-2,6-diaminopimeloyl-D-ala-D-ala + UDP  (cytosol)
   Genes: YP_001086327.1

5. UDP-N-acetylglucosamine 1-carboxyvinyltransferase, EC 2.5.1.7
   Phosphoenolpyruvate + UDP-N-acetyl-D-glucosamine → Phosphate + UDP-N-acetyl-3-O-(1-carboxyvinyl)-D-glucosamine  (cytosol)
   Genes: YP_001083731.2

6. UDP-N-acetylenolpyruvoylglucosamine reductase, EC 1.3.1.98
   H+ + NADPH + UDP-N-acetyl-3-O-(1-carboxyvinyl)-D-glucosamine → NADP+ + UDP-N-acetylmuramate  (cytosol)
   Genes: YP_001085079.1

7. UDP-N-acetylmuramoyl-L-alanine synthetase, EC 6.3.2.8
   L-Alanine + ATP + UDP-N-acetylmuramate → ADP + H+ + Phosphate + UDP-N-acetylmuramoyl-L-alanine  (cytosol)
   Genes: YP_001085971.1 or YP_001086326.1

8. UDP-N-acetylmuramoyl-L-alanyl-D-glutamate synthetase, EC 6.3.2.9
   ATP + D-Glutamate + UDP-N-acetylmuramoyl-L-alanine → ADP + H+ + Phosphate + UDP-N-acetylmuramoyl-L-alanyl-D-glutamate  (cytosol)
   Genes: YP_001083322.1

9. UDP-N-acetylmuramoyl-L-alanyl-D-glutamyl-meso-2,6-diaminopimelate synthetase, EC 6.3.2.13
   Meso-2,6-Diaminoheptanedioate + ATP + UDP-N-acetylmuramoyl-L-alanyl-D-glutamate → ADP + H+ + Phosphate + UDP-N-acetylmuramoyl-L-alanyl-D-gamma-glutamyl-meso-2,6-diaminopimelate  (cytosol)
   Genes: YP_001086198.1

10. (2E,6E)-farnesyl-diphosphate:isopentenyl-diphosphate cistransferase (adding 8 isopentenyl units)
   Farnesyl diphosphate + 8 Isopentenyl diphosphate + 3 H+ → Undecaprenyl diphosphate + 8 Diphosphate  (cytosol)
   Genes: YP_001085002.1

11. Undecaprenyl-diphosphatase
   H2O + Undecaprenyl diphosphate → 3 H+ + Phosphate + Undecaprenyl phosphate  (cytosol)
   Genes: YP_001085782.1 or YP_001085973.1